an R-cob(III)alamin(in) = an R-cob(III)alamin(out)
Rhea reaction RHEA:32831

Left side:
- an R-cob(III)alamin [R-cob(III)alamin] (inside): CHEBI:140785; formula C62H88CoN13O14PR, charge 0; SMILES *[Co-3]1234N5C6=C(C)C7=[N+]1C(=CC1=[N+]2C(=C(C)C2=[N+]3[C@@](C)([C@H]5[C@H](CC(N)=O)[C@@]6(C)CCC(=O)NC[C@@H](C)OP(=O)([O-])O[C@H]3[C@@H](O)[C@H](O[C@@H]3CO)n3c[n+]4c4cc(C)c(C)cc43)[C@@](C)(CC(N)=O)[C@@H]2CCC(N)=O)[C@@](C)(CC(N)=O)[C@@H]1CCC(N)=O)C(C)(C)[C@@H]7CCC(N)=O
Right side:
- an R-cob(III)alamin [R-cob(III)alamin] (outside): CHEBI:140785; formula C62H88CoN13O14PR, charge 0; SMILES *[Co-3]1234N5C6=C(C)C7=[N+]1C(=CC1=[N+]2C(=C(C)C2=[N+]3[C@@](C)([C@H]5[C@H](CC(N)=O)[C@@]6(C)CCC(=O)NC[C@@H](C)OP(=O)([O-])O[C@H]3[C@@H](O)[C@H](O[C@@H]3CO)n3c[n+]4c4cc(C)c(C)cc43)[C@@](C)(CC(N)=O)[C@@H]2CCC(N)=O)[C@@](C)(CC(N)=O)[C@@H]1CCC(N)=O)C(C)(C)[C@@H]7CCC(N)=O
Reaction SMILES (left to right): *[Co-3]1234N5C6=C(C)C7=[N+]1/C(=C\C1=[N+]2/C(=C(/C)C2=[N+]3[C@](C)([C@@](C)(CC(N)=O)[C@@H]2CCC(N)=O)[C@@]5([H])[C@H](CC(N)=O)[C@@]6(C)CCC(=O)NC[C@@H](C)OP(=O)([O-])O[C@H]2[C@@H](O)[C@H](O[C@@H]2CO)N2/C=[N+]/4C3=CC(C)=C(C)C=C32)[C@@](C)(CC(N)=O)[C@@H]1CCC(N)=O)C(C)(C)[C@@H]7CCC(N)=O>>*[Co-3]1234N5C6=C(C)C7=[N+]1/C(=C\C1=[N+]2/C(=C(/C)C2=[N+]3[C@](C)([C@@](C)(CC(N)=O)[C@@H]2CCC(N)=O)[C@@]5([H])[C@H](CC(N)=O)[C@@]6(C)CCC(=O)NC[C@@H](C)OP(=O)([O-])O[C@H]2[C@@H](O)[C@H](O[C@@H]2CO)N2/C=[N+]/4C3=CC(C)=C(C)C=C32)[C@@](C)(CC(N)=O)[C@@H]1CCC(N)=O)C(C)(C)[C@@H]7CCC(N)=O
Status: approved, transport across a membrane, chemically balanced.
